Curated chemical-gene interactions, Comparative Toxicogenomics Database
Organism: organism not stated

The compound results in decreased activity of protein:
- AKT1, AKT2, CAMK1 (PMID 20832391)

Compound: 1,3-dihydro-1-(1-((4-(6-phenyl-1H-imidazo(4,5-g)quinoxalin-7-yl)phenyl)methyl)-4-piperidinyl)-2H-benzimidazol-2-one (MeSH C532657)
